Reaction: Glycyl-Histidyl-Lysine [side 1] = Glycyl-Histidyl-Lysine [side 2]
Mass and charge balanced. Transport between compartments.
Compounds:
- Glycyl-Histidyl-Lysine (MNXM744724; biggM:glyhislys), C14H25N6O4, charge 1, SMILES NCC(=O)N[C@@H](CC1=CNC=N1)C(=O)N[C@H](CCCC[NH3+])C(=O)O

The same reaction in each source database:
- BiGG: Glycyl-Histidyl-Lysine [model boundary] = Glycyl-Histidyl-Lysine [extracellular]

Names: Exchange of GlyHisLys

Source identifiers: BiGG EX_glyhislys_e
MetaNetX MNXR156796
